POU2AF1 (POU class 2 homeobox associating factor 1)
Homo sapiens, OmniPath curated transcription factor targets

Targets, with the resources that list them (4):
- ID2 (inhibitor of DNA binding 2): CollecTRI, DoRothEA, TRRUST; PMID 24801987
- SPIB (Spi-B transcription factor): CollecTRI, DoRothEA, TRRUST; PMID 24801987
- TK1 (thymidine kinase 1): CollecTRI, DoRothEA, TRRUST; PMID 15831936
- TNFRSF17 (TNF receptor superfamily member 17): CollecTRI, DoRothEA, TRRUST; PMID 17621271
